N-alpha-acetyltransferase subunits
Organism: Homo sapiens
Source: HGNC, mainclass

Members (13):
NAA10, NAA11, NAA15, NAA16, NAA20, NAA25, NAA30, NAA35, NAA38, NAA40, NAA50, NAA60, NAA80